arsenate(in) + H(+)(in) = arsenate(out) + H(+)(out)
Rhea reaction RHEA:71827

Left side:
- arsenate [arsenate(2−)] (inside): CHEBI:48597; formula AsHO4, charge -2; SMILES O=[As]([O-])([O-])O
- H(+) [hydron] (inside): CHEBI:15378; formula H, charge 1; SMILES [H+]
Right side:
- arsenate [arsenate(2−)] (outside): CHEBI:48597; formula AsHO4, charge -2; SMILES O=[As]([O-])([O-])O
- H(+) [hydron] (outside): CHEBI:15378; formula H, charge 1; SMILES [H+]
Reaction SMILES (left to right): O=[As]([O-])([O-])O.[H+]>>O=[As]([O-])([O-])O.[H+]
Status: approved, transport across a membrane, chemically balanced.
Cross-references: EcoCyc TRANS-RXN0-550; MetaCyc TRANS-RXN0-550

Enzymes curated in Swiss-Prot (1 proteins, 1 organisms):
- Escherichia coli (strain K12): pitA, Low-affinity inorganic phosphate transporter PitA (P0AFJ7; experimental; PMID:328484)

Literature: PMID:17400898
